Glycine biosynthesis in Desulforamulus reducens (strain ATCC BAA-1160 / DSM 100696 / MI-1) (Desulfotomaculum reducens)

Class: Amino-acid biosynthesis

Sub-pathway: glycine from L-serine
Step 1 of 1: Serine hydroxymethyltransferase, gene glyA (Dred_3162), UniProt A4J9B1, EC 2.1.2.1
  (6R)-5,10-methylene-5,6,7,8-tetrahydrofolate + glycine + H2O = (6S)-5,6,7,8-tetrahydrofolate + L-serine [RHEA:15481]
  Cofactors: pyridoxal 5'-phosphate
  Location: Cytoplasm
  Function: Catalyzes the reversible interconversion of serine and glycine with tetrahydrofolate (THF) serving as the one-carbon carrier. This reaction serves as the major source of one-carbon groups required for the biosynthesis of purines, thymidylate, methionine, and other important biomolecules. Also exhibits THF-independent aldolase activity toward beta-hydroxyamino acids, producing glycine and aldehydes, via a retro-aldol mechanism.
  Evidence for the pathway: by sequence model
